Compound: N-Citryl-ethanolamine
KEGG compound C23084

Properties:
- Formula: C8H13NO7
- Exact mass: 235.0692
- Mol weight: 235.19

Pathways:
- Biosynthesis of various siderophores (map00975)
- Metabolic pathways (map01100)
- Biosynthesis of secondary metabolites (map01110)

Modules:
- Achromobactin biosynthesis, serine + citrate => achromobactin (M01058)
- Vibrioferrin biosynthesis, serine + citrate => vibrioferrin (M01059)

Cross-references:
- PubChem: 520621126
